A human disease entry

Genes:
  (CRPT1) RAB23 (RAB23, member RAS oncogene family)
  (CRPT2) MEGF8 (multiple EGF like domains 8)

The disease described above: Carpenter syndrome
KEGG disease H01888
Category: Congenital malformation

Carpenter syndrome is a rare autosomal recessive multiple malformation disorder characterized by multisuture craniosynostosis and polysyndactyly of the hands and feet. Many other clinical features occur, and the most frequent include obesity, umbilical hernia, cryptorchidism, and congenital heart disease. Mutations of RAB23, that regulates vesicular transport, are present in the majority of cases. It has been reported that mutations in MEGF8 identify a Carpenter syndrome subtype associated with defective lateralization.

Parent group:
  Syndromic craniosynostoses

Classification:
  Human diseases in ICD-11 classification > 20 Developmental anomalies > Multiple developmental anomalies or syndromes > LD24  Syndromes with skeletal anomalies as a major feature

Cross-references:
  ICD-11: LD24.GY
  MeSH: C563187
  OMIM: 201000 614976

References:
  Alessandri JL et al. RAB23 mutation in a large family from Comoros Islands with Carpenter syndrome. Am J Med Genet A 152A:982-6 (2010) PMID:20358613 [CRPT1]
  Twigg SR et al. Mutations in multidomain protein MEGF8 identify a Carpenter syndrome subtype associated with defective lateralization. Am J Hum Genet 91:897-905 (2012) PMID:23063620 [CRPT2]
